MNXR118911: reaction in the MetaNetX namespace

Reaction: NADH + 6-cis, 3-oxo-tridecenoyl-CoA + H(+) = (3R)-hydroxy, 6-cis-tridecenoyl-CoA + NAD(+)
Mass and charge balanced.
EC numbers: 1.1.1.M19

The same reaction in each source database:
- MetaCyc RXN-14773: (3R)-hydroxy, 6-cis-tridecenoyl-CoA + NAD+ => 6-cis, 3-oxo-tridecenoyl-CoA + NADH + H+
- ModelSEED rxn42553: NAD + (3R)-hydroxy, 6-cis-tridecenoyl-CoA = NADH + H+ + 6-cis, 3-oxo-tridecenoyl-CoA
